MNXR173764: L-phenylalanine,NADPH:oxygen oxidoreductase (N-hydroxylating)

Reaction: N-hydroxy-L-phenylalanine (MNXM2702) + NADP(+) (MNXM5) + H2O (WATER) = O2 (MNXM735438) + NADPH (MNXM738702) + L-phenylalanine (MNXM741664)
Mass and charge balanced.
Compounds:
- N-hydroxy-L-phenylalanine (MNXM2702; chebi:58726), C9H10NO3, charge -1, SMILES O=C([O-])[C@H](CC1=CC=CC=C1)NO
- NADP(+) (MNXM5; chebi:58349), C21H25N7O17P3, charge -3, SMILES NC(=O)C1=CC=C[N+]([C@@H]2O[C@H](COP(=O)([O-])OP(=O)([O-])OC[C@H]3O[C@@H](N4C=NC5=C4N=CN=C5N)[C@H](OP(=O)([O-])[O-])[C@@H]3O)[C@@H](O)[C@H]2O)=C1
- H2O (WATER; mnx:WATER), H2O, charge 0, SMILES [H]O[H]
- O2 (MNXM735438; chebi:15379), O2, charge 0, SMILES O=O
- NADPH (MNXM738702; chebi:57783), C21H26N7O17P3, charge -4, SMILES NC(=O)C1=CN([C@@H]2O[C@H](COP(=O)([O-])OP(=O)([O-])OC[C@H]3O[C@@H](N4C=NC5=C4N=CN=C5N)[C@H](OP(=O)([O-])[O-])[C@@H]3O)[C@@H](O)[C@H]2O)C=CC1
- L-phenylalanine (MNXM741664; chebi:58095), C9H11NO2, charge 0, SMILES [NH3+][C@@H](CC1=CC=CC=C1)C(=O)[O-]
EC numbers: 1.14.13.124 (Transferred entry: 1.14.14.40)

The same reaction in each source database:
- ModelSEED rxn16423 (L-phenylalanine,NADPH:oxygen oxidoreductase (N-hydroxylating); CYP79A2; R09579; phenylalanine N-hydroxylase; phenylalanine N-monooxygenase): NADPH + O2 + L-Phenylalanine = H2O + NADP + N-Hydroxy-L-phenylalanine
